Organism: Homo sapiens
Location: Cell membrane; Multi-pass membrane protein
General function: Involved in G-protein coupled receptor protein signaling pathway
Specific function: Receptor for extracellular ATP > UTP and ADP. The activity of this receptor is mediated by G proteins which activate a phosphatidylinositol-calcium second messenger system. May be the cardiac P2Y receptor involved in the regulation of cardiac muscle contraction through modulation of L-type calcium currents. Is a receptor for leukotriene B4, a potent chemoattractant involved in inflammation and immune response
Domains: 7tm_1 (PF00001)

Associated metabolites
Calcium; Leukotriene B4

Gene Ontology
Component: integral to membrane; intrinsic to membrane; membrane part; cell part
Function: leukotriene receptor activity; g-protein coupled receptor activity; receptor activity; molecular transducer activity; signal transducer activity; transmembrane receptor activity
Process: cell surface receptor linked signaling pathway; signaling; signaling pathway; g-protein coupled receptor protein signaling pathway

References
PMID 15489334, PMID 8702478, PMID 8558062, PMID 9177352, PMID 8921391, PMID 10934229, PMID 12077128

Protein: Leukotriene B4 receptor 1 (gene LTB4R, UniProt Q15722, HMDBP01841, locus 14q11.2-q12); also called Chemoattractant receptor-like 1, G-protein coupled receptor 16, LTB4-R 1, LTB4-R1, P2Y purinoceptor 7, P2Y7